# Lipoylprotein
KEGG compound C02051
Also called: [H-protein]-lipoyllysine; [GCSH]-N6-lipoyl-L-lysine; [GcvH]-N6-lipoyl-L-lysine; [Glycine cleavage system H]-N6-lipoyl-L-lysine; [Glycine-cleavage complex H protein]-N6-lipoyl-L-lysine

[Properties]
  Formula: C8H14NOS2R

[Reactions]
  Glycine + Lipoylprotein <=> [Protein]-S8-aminomethyldihydrolipoyllysine + CO2 (R03425, EC 1.4.4.2)
  Dihydrolipoylprotein + NAD+ <=> Lipoylprotein + NADH + H+ (R03815, EC 1.8.1.4)
  Lipoylprotein + Lipoyl-carrier protein E2 <=> Glycine cleavage system H + Enzyme N6-(lipoyl)lysine (R12426, EC 2.3.1.200)
  ATP + (R)-Lipoate + Glycine cleavage system H <=> Lipoylprotein + AMP + Diphosphate (R12433, EC 6.3.1.20)

[Pathways]
  Glycine, serine and threonine metabolism (map00260)
  Lipoic acid metabolism (map00785)
  Metabolic pathways (map01100)

[Modules]
  Glycine cleavage system (M00621)

[Networks]
  Lipoic acid metabolism (nt06032)
  Glycine, serine and arginine metabolism (nt06033)

[Comment]
  Generic compound in reaction hierarchy
  The lipoyl-bearing H protein

[Cross-references]
  PubChem: 5140
  ChEBI: 15804
